TWF2: pathway-derived functional interactions
Reactome functional interaction network. Organism: Homo sapiens.

TWF2 is acted on by [activation] OTOG, OTOGL, STRC.
TWF2 is acted on by [expression control] CEBPA, CREB1, ELK1, ETS2, JUN, RELA.
TWF2 is functionally linked, without direction, to [same complex] CAPZA1, CAPZA2, CAPZB, CASK, CDH23, CIB2, CLIC5, EPB41L1, EPB41L3, EPS8, EPS8L2, ESPN, ESPNL, EZR, FSCN2, GRXCR1, GRXCR2, GSN, LHFPL5, MPP1, MSN, MYH9, MYO15A, MYO1C, MYO3A, MYO3B, MYO7A, PCDH15, PJVK, PLS1, RDX, RIPOR2, SPTAN1, SPTBN1, TMC1, TMC2, TMIE, TPRN, TRIOBP, TWF1, USH1C, USH1G, WHRN, XIRP2.